Curated chemical-gene interactions, Comparative Toxicogenomics Database
Organism: Gadus morhua

The compound results in increased expression of mRNA:
- CALR, HMOX1A, HPX, HSP70, TF (PMID 21195448)

The compound results in decreased expression of mRNA:
- GPX4B, ZP3 (PMID 21195448)

Compound: Mercury (MeSH D008628)
